RHEA:34419: (+)-pinoresinol reductase

Enzyme classification: EC 1.23.1.1, (+)-pinoresinol reductase
Equation: (+)-lariciresinol + NADP(+) = (+)-pinoresinol + NADPH + H(+)
Left side:
- (+)-lariciresinol: CHEBI:67246; formula C20H24O6, charge 0; SMILES COc1cc(C[C@H]2CO[C@H](c3ccc(O)c(OC)c3)[C@H]2CO)ccc1O
- NADP(+) [NADP(3−)]: CHEBI:58349; formula C21H25N7O17P3, charge -3; SMILES NC(=O)c1ccc[n+]([C@@H]2O[C@H](COP(=O)([O-])OP(=O)([O-])OC[C@H]3O[C@@H](n4cnc5c(N)ncnc54)[C@H](OP(=O)([O-])[O-])[C@@H]3O)[C@@H](O)[C@H]2O)c1
Right side:
- (+)-pinoresinol: CHEBI:40; formula C20H22O6, charge 0; SMILES COc1cc([C@H]2OC[C@H]3[C@@H]2CO[C@@H]3c2ccc(O)c(OC)c2)ccc1O
- NADPH [NADPH(4−)]: CHEBI:57783; formula C21H26N7O17P3, charge -4; SMILES NC(=O)C1=CN([C@@H]2O[C@H](COP(=O)([O-])OP(=O)([O-])OC[C@H]3O[C@@H](n4cnc5c(N)ncnc54)[C@H](OP(=O)([O-])[O-])[C@@H]3O)[C@@H](O)[C@H]2O)C=CC1
- H(+) [hydron]: CHEBI:15378; formula H, charge 1; SMILES [H+]
Reaction SMILES (left to right): COC1=CC(C[C@H]2CO[C@H](C3=CC(OC)=C(O)C=C3)[C@H]2CO)=CC=C1O.NC(=O)C1=CC=C[N+]([C@@H]2O[C@H](COP(=O)([O-])OP(=O)([O-])OC[C@H]3O[C@@H](N4C=NC5=C4N=CN=C5N)[C@H](OP(=O)([O-])[O-])[C@@H]3O)[C@@H](O)[C@H]2O)=C1>>[H][C@]12CO[C@H](C3=CC(OC)=C(O)C=C3)[C@@]1([H])CO[C@@H]2C1=CC(OC)=C(O)C=C1.NC(=O)C1=CN([C@@H]2O[C@H](COP(=O)([O-])OP(=O)([O-])OC[C@H]3O[C@@H](N4C=NC5=C4N=CN=C5N)[C@H](OP(=O)([O-])[O-])[C@@H]3O)[C@@H](O)[C@H]2O)C=CC1.[H+]
Status: approved, chemically balanced.
Gene Ontology function: GO:0010283 pinoresinol reductase activity
Cross-references: MetaCyc RXN-8678; KEGG R10225

Enzymes curated in Swiss-Prot (10 proteins, 8 organisms):
- Arabidopsis thaliana (Mouse-ear cress): PRR1, Pinoresinol reductase 1 (Q9FVQ6; experimental; PMID:18347017)
- Forsythia intermedia (Border forsythia) (Forsythia suspensa x Forsythia viridissima): PLR_Fi1, Bifunctional pinoresinol-lariciresinol reductase (P93143; experimental; PMID:8910615)
- Linum album (Flax): PLR1, Bifunctional pinoresinol-lariciresinol reductase (Q4R0I0; experimental; PMID:15949826)
- Linum corymbulosum (Linum) (Linum strictum subsp. corymbulosum): PLR_Lc1, Bifunctional pinoresinol-lariciresinol reductase (B5KRH5; experimental; PMID:18489708)
- Linum perenne (Perennial flax): PLR_Lp1, Bifunctional pinoresinol-lariciresinol reductase (A3R052; experimental; PMID:17257599)
- Linum usitatissimum (Flax) (Linum humile): PLR_Lu2, Bifunctional pinoresinol-lariciresinol reductase 2 (E6Y2X0; experimental; PMID:20514607)
- Sinopodophyllum hexandrum (Himalayan may apple) (Podophyllum hexandrum): PLR, Bifunctional pinoresinol-lariciresinol reductase (B0LL23; physiological direction left-to-right; experimental; PMID:26359402)
- Thuja plicata (Western red-cedar) (Giant arborvitae): Bifunctional pinoresinol-lariciresinol reductase (Q9LD12); PLR_Tp2, Bifunctional pinoresinol-lariciresinol reductase 2 (Q9LD13; experimental; PMID:9872995); PLR_Tp1, Bifunctional pinoresinol-lariciresinol reductase 1 (Q9LD14; experimental; PMID:9872995)

Literature: PMID:17257599, PMID:8910615, PMID:18489708, PMID:8262939
